MNXR147389: dimethylallyl-diphosphate:L-tryptophan dimethylallyltransferase

Reaction: 4-(3-methylbut-2-enyl)-L-tryptophan (MNXM1107073) + diphosphate (MNXM11) = dimethylallyl diphosphate (MNXM132) + L-tryptophan (MNXM741553)
Mass and charge balanced.
Compounds:
- 4-(3-methylbut-2-enyl)-L-tryptophan (MNXM1107073; chebi:58209), C16H20N2O2, charge 0, SMILES CC(C)=CCC1=C2C(C[C@H]([NH3+])C(=O)[O-])=CNC2=CC=C1
- diphosphate (MNXM11; chebi:33019), HO7P2, charge -3, SMILES [H]OP(=O)([O-])OP(=O)([O-])[O-]
- dimethylallyl diphosphate (MNXM132; chebi:57623), C5H9O7P2, charge -3, SMILES CC(C)=CCOP(=O)([O-])OP(=O)([O-])[O-]
- L-tryptophan (MNXM741553; chebi:57912), C11H12N2O2, charge 0, SMILES [NH3+][C@@H](CC1=CNC2=C1C=CC=C2)C(=O)[O-]
EC numbers: 2.5.1.34 (4-dimethylallyltryptophan synthase)

The same reaction in each source database:
- KEGG R01657 (dimethylallyl-diphosphate:L-tryptophan dimethylallyltransferase): Dimethylallyl diphosphate + L-Tryptophan <=> Diphosphate + 4-(3-Methylbut-2-enyl)-L-tryptophan
- KEGG R02943: Tryptophan + Dimethylallyl diphosphate <=> Dimethylallyltryptophan + Diphosphate
- MetaCyc TRYPTOPHAN-DIMETHYLALLYLTRANSFERASE-RXN: prenyl diphosphate + L-tryptophan => 4-prenyl-L-tryptophan + diphosphate
- Rhea 14173: dimethylallyl diphosphate + L-tryptophan = 4-(3-methylbut-2-enyl)-L-tryptophan + diphosphate
- SABIO-RK 1792: L-Tryptophan + Dimethylallyl diphosphate = Diphosphate + 4-(3-Methylbut-2-enyl)-L-tryptophan
- ModelSEED rxn01212 (Dimethylallyl-diphosphate:L-tryptophan dimethylallyltransferase; 4-(gamma,gamma-dimethylallyl)tryptophan synthase; 4-dimethylallyltryptophan synthase; DMAT synthetase; R01657; dimethylallyl-diphosphate:L-tryptophan 4-dimethylallyltransferase; dimethylallylpyrophosphate:L-tryptophan dimethylallyltransferase; dimethylallylpyrophosphate:tryptophan dimethylallyl transferase; dimethylallyltryptophan synthetase; tryptophan dimethylallyltransferase): L-Tryptophan + DMAPP = PPi + H+ + 4-(3-Methylbut-2-enyl)-L-tryptophan
- ModelSEED rxn02109 (R02943): L-Tryptophan + DMAPP = PPi + H+ + Dimethylallyltryptophan
- ModelSEED rxn39371: DMAPP + alpha-Amino-beta-(3-indolyl)-propionic acid = PPi + H+ + Dimethylallyltryptophan
